Organism: Homo sapiens
Location: Cell membrane; Cytoplasm; Peripheral membrane protein; Cytoplasmic side; cytoskeleton; Cell junction; sarcolemma
General function: Involved in protein binding
Specific function: Adapter protein that binds to and probably organizes the subcellular localization of a variety of membrane proteins. May link various receptors to the actin cytoskeleton and the extracellular matrix via the dystrophin glycoprotein complex. Plays an important role in synapse formation and in the organization of UTRN and acetylcholine receptors at the neuromuscular synapse. Binds to phosphatidylinositol 4,5- biphosphate
Domains: PDZ (PF00595)

## Pathways
Acebutolol Action Pathway (SMP00296); Alprenolol Action Pathway (SMP00297); Amiodarone Action Pathway (SMP00665); Amlodipine Action Pathway (SMP00376); Arbutamine Action Pathway (SMP00664); Atenolol Action Pathway (SMP00298); Betaxolol Action Pathway (SMP00299); Bevantolol Action Pathway (SMP00668); Bisoprolol Action Pathway (SMP00300); Bopindolol Action Pathway (SMP00657); Bupranolol Action Pathway (SMP00670); Carteolol Action Pathway (SMP00658); Carvedilol Action Pathway (SMP00367); Diltiazem Action Pathway (SMP00359); Disopyramide Action Pathway (SMP00325); Dobutamine Action Pathway (SMP00662); Epinephrine Action Pathway (SMP00661); Esmolol Action Pathway (SMP00301); Felodipine Action Pathway (SMP00377); Flecainide Action Pathway (SMP00331); Fosphenytoin (Antiarrhythmic) Action Pathway (SMP00326); Fosphenytoin (Antiarrhythmic) Metabolism Pathway (SMP00618); Ibutilide Action Pathway (SMP00332); Isoprenaline Action Pathway (SMP00663); Isradipine Action Pathway (SMP00378); Labetalol Action Pathway (SMP00368); Levobunolol Action Pathway (SMP00666); Lidocaine (Antiarrhythmic) Action Pathway (SMP00328); Metipranolol Action Pathway (SMP00667); Metoprolol Action Pathway (SMP00302); Mexiletine Action Pathway (SMP00329); Muscle/Heart Contraction (SMP00588); Nadolol Action Pathway (SMP00303); Nebivolol Action Pathway (SMP00366); Nifedipine Action Pathway (SMP00379); Nimodipine Action Pathway (SMP00380); Nisoldipine Action Pathway (SMP00381); Nitrendipine Action Pathway (SMP00382); Oxprenolol Action Pathway (SMP00304); Penbutolol Action Pathway (SMP00305); Phenytoin (Antiarrhythmic) Action Pathway (SMP00327); Pindolol Action Pathway (SMP00306); Practolol Action Pathway (SMP00669); Procainamide (Antiarrhythmic) Action Pathway (SMP00324); Propranolol Action Pathway (SMP00307); Quinidine Action Pathway (SMP00323); Sotalol Action Pathway (SMP00660); Timolol Action Pathway (SMP00659); Tocainide Action Pathway (SMP00330); Verapamil Action Pathway (SMP00375)

## Associated metabolites
Calcium; Sodium

## Gene Ontology
Function: binding; protein binding

## References
PMID 14702039, PMID 15489334, PMID 18669648, PMID 17081983, PMID 19413330, PMID 11780052, PMID 11163757, PMID 10212242, PMID 10230395, PMID 8576247, PMID 8612778, PMID 19684871, PMID 18591664

Protein: Alpha-1-syntrophin (gene SNTA1, UniProt Q13424, HMDBP08001, locus 20q11.2); also called 59 kDa dystrophin-associated protein A1 acidic component 1, Pro-TGF-alpha cytoplasmic domain-interacting protein 1, Syntrophin-1, TACIP1